Relations of Homo sapiens 2-methoxyestrone in Recon X, through Pathway Commons
The pairs below are inferred automatically from reactions and complexes. Any citations are for those, not for the pair itself.

2-methoxyestrone is produced from 2-hydroxyestrone [PMID 9380738, 11559542]; S-adenosyl-L-methionine [PMID 9380738, 11559542].
2-methoxyestrone is used to produce 2-hydroxyestrone [PMID 9380738, 11559542]; S-adenosyl-L-methionine [PMID 9380738, 11559542].
2-methoxyestrone reacts with S-adenosyl-L-homocysteine [PMID 9380738, 11559542].